Pathway figure: Relationship between the endothelial NF‐KB signaling pathway, the ADAMTS13‐vWF axis, and inflammation in CTEPH
Paper: The Role of the Pulmonary Vascular Microenvironment in Chronic Thromboembolic Pulmonary Hypertension. Lu Sun, et al. Pulm Circ. 2025 Jul;15(3). PMC12314654, F2
Automatic matches of the figure's words to Homo sapiens gene names (unchecked): ADAMTS13, VWF, CCL5

Caption: The relationship between the endothelial NF‐κB signaling pathway, the ADAMTS13‐vWF axis, and inflammation in CTEPH. The local activation of inflammatory cells in the thrombus releases inflammatory factors, leading to the activation of the NF‐κB pathway in endothelial cells and an increase in vWF levels, resulting in increased platelet‐endothelial cell (EC) adhesion. Reduced plasma ADAMTS13 levels can disrupt the balance of the ADAMTS13‐vWF axis. Once platelets are activated, they continue to adhere to immune cells and participate in the inflammatory response. At the same time, the upregulation of inflammatory factors in endothelial cells maintains the continuous recruitment of inflammatory cells
